Pathway figure: Novel insights provided by single cell transcriptomics regarding hepatocytes and hepatic NPCs in nomal liver and during various injuries and pathological conditions
Paper: The Power of Single Cell Analysis for the Study of Liver Pathobiology. Angela L. Chu, et al. Hepatology. ;73(1):437-448. PMC7854989, F2
Possible Homo sapiens genes, matched automatically to the figure's text: PDGFRA, S100A6, LPAR1, IL1B, SPP1, TREM2, CD9, TNFSF12, CCR2, LGALS3, CXCL9, FABP4, CD36, BMP2, VEGFA, NRP1, S100A9, S100A8, NGFR
Possible Mus musculus genes, matched automatically to the figure's text: Pdgfra, S100a6, ras, Lpar1, Il1b, Spp1, Trem2, Cd9, Tnfsf12, Ccr2, Lgals3, lec, Cxcl9, Fabp4, Cd36, Bmp2, Vegfa, Nrp1, S100a9, S100a8, Ngfr

Caption: a) Normal liver biology reveals heterogenous spatially zonated hepatocytes as well as liver endothelial cells. Hepatocytes in the periportal zones that receive more oxygen complete high ATP-demanding tasks such as cholesterol synthesis and urea cycle and use the Ras signaling pathway. Pericentral hepatocytes in a chronic hypoxic environment are used for tasks such as bile synthesis and drug metabolism and use the Wnt pathway. b) Liver fibrosis activates heterogeneous subsets of myofibroblasts (MFB) with only one subpopulation that expresses alpha-smooth muscle actin (α-SMA). S100a6 is proposed as a more universal marker for MFB activation. One subpopulation of MFBs that is termed “scar-associated” is PDGFRa+ and is influenced by HSCs and scar-associated macrophages (SAMac) which have a unique gene signature and are pro-fibrogenic. HSCs are also spatially zonated to be either portal vein-associated (PaHSC) or central vein-associated (CaHSC). CaHSCs are the pathogenic collagen producing cells and exclusively express LPAR1, which binds the lipid signaling molecule lysophosphatidic acid. c) In liver endothelial cells (LEC), NASH increased expression of genes involved in lipid metabolism, antigen presentation, and chemokine release, but down regulated those involved in vascular development and homeostasis. NASH expands the monocyte-derived macrophage (MDM) population whereas the Kupffer cell (KC) population is decreased. TREM2+ macrophages correlated with increased liver fibrosis and a higher NAFLD score. These MDMs also had downregulation of S100a8 and S100a9. NASH conditions led to increased expression of genes involved in extracellular matrix (ECM) structure and remodeling, but restricted expression of NGfr, which promotes HSC apoptosis. d) Expansion of macrophages were also found in visceral adipose tissue of mice fed a high fat diet. These macrophages were also heterogenous with one subpopulation being Trem2+.
